Reactions with no subsystem in Porphyromonas gingivalis (part 1 of 3)
Subsystem of Mazumdar2008 - Genome-scale metabolic network of Porphyromonas gingivalis (iVM679) (BioModels MODEL1507180038), a genome-scale metabolic model of Porphyromonas gingivalis. It holds 524 reactions.

- 2 focytcc553 + h2o2 + 2 h -> 2 ficytcc553 + 2 h2o in the cytoplasm. Cytochrome c peroxidase (EC 1.11.1.5), no gene assigned.
- atp + h + nmn -> nad + ppi in the cytoplasm. nicotinamide-nucleotide adenylyltransferase (EC 2.7.7.1, 2.7.7.18), no gene assigned.
- co2 + h2o <-> h2co3 in the cytoplasm. carboxylic acid dissociation, no gene assigned.
- h + hco3 <-> h2co3 in the cytoplasm. carboxylic acid dissociation, no gene assigned.
- gam1p <-> gam6p in the cytoplasm. phosphoglucosamine mutase (EC 5.4.2.10), no gene assigned.
- gam6p + h2o -> f6p + nh4 in the cytoplasm. glucosamine-6-phosphate deaminase (EC 3.5.99.6), no gene assigned.
- man6p <-> f6p in the cytoplasm. mannose-6-phosphate isomerase (EC 5.3.1.8), no gene assigned.
- f6p + gln-L -> gam6p + glu-L in the cytoplasm. glutamine-fructose-6-phosphate transaminase (EC 2.6.1.16), no gene assigned.
- 0.05 5mthf + 5e-05 accoa + 0.488 ala-L + 0.001 amp + 0.281 arg-L + 0.229 asn-L + 0.229 asp-L + 45.7318 atp + 6e-06 btn + 0.027907 clpn_HP + 6e-06 coa + 0.126 ctp + 0.087 cys-L + 0.0247 datp + 0.0254 dctp + 0.0254 dgtp + 0.0247 dttp + 1e-05 fad + 0.25 gln-L + 0.25 glu-L + 0.582 gly + 0.203 gtp + 45.5608 h2o + 0.09 his-L + 0.276 ile-L + 0.428 leu-L + 0.0028 lps_PG1 + 0.0028 lps_PG2 + 0.0028 lps_PG3 + 0.326 lys-L + 0.146 met-L + 6e-06 mqn6 + 0.00215 nad + 5e-05 nadh + 0.00013 nadp + 0.0004 nadph + 0.074894 pe_HP + 0.0276 peptido_EC + 0.016354 pg_HP + 0.176 phe-L + 6e-06 pheme + 0.21 pro-L + 0.003374 ps_HP + 0.205 ser-L + 3e-06 succoa + 6e-06 thm + 0.241 thr-L + 0.054 trp-L + 0.131 tyr-L + 0.003 udpg + 0.136 utp + 0.402 val-L -> 45.5608 adp + 45.5608 h + 45.5628 pi + 0.7302 ppi in the cytoplasm. Biomass, no gene assigned.
- akg + sl26da <-> glu-L + sl2a6o in the cytoplasm. succinyldiaminopimelate transaminase (EC 2.6.1.17), no gene assigned.
- glu-L + h2o + nadp <-> akg + h + nadph + nh4 in the cytoplasm. glutamate dehydrogenase (NADP) (EC 1.4.1.13, 1.4.1.3, 1.4.1.4), no gene assigned.
- akg + coa + mqn6 <-> co2 + mql6 + succoa in the cytoplasm. 2-oxoglutarate reductase, no gene assigned.
- b2coa + mql6 <-> btcoa + mqn6 in the cytoplasm. Butyryl-Coa oxireductase, no gene assigned.
- accoa + but <-> ac + btcoa in the cytoplasm. Acetyl-CoA:butyrate-CoA transferase (EC 2.8.3.8), no gene assigned.
- 4hb + accoa <-> ac + b2coa + h2o in the cytoplasm. 4hydroxy butyrate to crotonoyl-coa, no gene assigned.
- ac + ppcoa <-> accoa + ppa in the cytoplasm. Acyl-CoA:Acetate Coa Transferase, no gene assigned.
- accoa + pi <-> actp + coa in the cytoplasm. phosphotransacetylase (EC 2.3.1.8), no gene assigned.
- ac + atp <-> actp + adp in the cytoplasm. acetate kinase (EC 2.7.2.1, 2.7.2.15), no gene assigned.
- accoa + h2o + oaa -> cit + coa + h in the cytoplasm. citrate synthase (EC 2.3.3.1, 2.3.3.16, 2.3.3.3), no gene assigned.
- cit <-> icit in the cytoplasm. aconitase (EC 4.2.1.3), no gene assigned.
- icit + nadp <-> akg + co2 + nadph in the cytoplasm. isocitrate dehydrogenase (NADP) (EC 1.1.1.42), no gene assigned.
- akg + orn -> glu5sa + glu-L in the cytoplasm. ornithine transaminase (EC 2.6.1.13), no gene assigned.
- glu5sa + h2o + nad -> glu-L + 2 h + nadh in the cytoplasm. puta3 (EC 1.2.1.88, 1.5.1.12), no gene assigned.
- atp + dhpt + glu-L -> adp + dhf + h + pi in the cytoplasm. dihydrofolate synthase (EC 6.3.2.12, 6.3.2.17), no gene assigned.
- dhf + h + nadph -> nadp + thf in the cytoplasm. dihydrofolate reductase (irreversible), no gene assigned.
- atp + for + thf -> 10fthf + adp + pi in the cytoplasm. formate-tetrahydrofolate ligase (EC 6.3.4.3), no gene assigned.
- h2o + methf <-> 10fthf + h in the cytoplasm. methenyltetrahydrofolate cyclohydrolase (EC 1.5.1.15, 3.5.4.9), no gene assigned.
- 10fthf + gar -> fgam + h + thf in the cytoplasm. phosphoribosylglycinamide formyltransferase, irreversible, no gene assigned.
- atp + fgam + gln-L + h2o -> adp + fpram + glu-L + h + pi in the cytoplasm. phosphoribosylformylglycinamidine synthase (EC 6.3.5.3), no gene assigned.
- atp + fpram -> adp + air + 2 h + pi in the cytoplasm. phosphoribosylaminoimidazole synthase (EC 6.3.3.1), no gene assigned.
- air + atp + hco3 -> 5caiz + adp + h + pi in the cytoplasm. phosphoribosylaminoimidazole carboxylase, no gene assigned.
- 5aizc <-> 5caiz in the cytoplasm. phosphoribosylaminoimidazole carboxylase (mutase rxn) (EC 5.4.99.18), no gene assigned.
- air + co2 <-> 5aizc + h in the cytoplasm. phosphoribosylaminoimidazole carboxylase (EC 4.1.1.21), no gene assigned.
- 5aizc + asp-L + atp <-> 25aics + adp + h + pi in the cytoplasm. phosphoribosylaminoimidazolesuccinocarboxamide synthase, no gene assigned.
- 25aics <-> aicar + fum in the cytoplasm. adenylosuccinate lyase (EC 4.3.2.2), no gene assigned.
- 10fthf + aicar <-> fprica + thf in the cytoplasm. phosphoribosylaminoimidazolecarboxamide formyltransferase (EC 2.1.2.3), no gene assigned.
- h2o + imp <-> fprica in the cytoplasm. IMP cyclohydrolase (EC 2.1.2.3, 3.5.4.10), no gene assigned.
- ser-L + thf <-> gly + h2o + mlthf in the cytoplasm. glycine hydroxymethyltransferase, reversible (EC 2.1.2.1), no gene assigned.
- atp + gly + pram <-> adp + gar + h + pi in the cytoplasm. phosphoribosylglycinamide synthase (EC 6.3.4.13), no gene assigned.
- atp + for + gar -> adp + fgam + h + pi in the cytoplasm. GAR transformylase-T (EC 2.1.2, 2.1.2.-), no gene assigned.
- thr-L <-> acald + gly in the cytoplasm. Threonine Aldolase, no gene assigned.
- etoh + nadp <-> acald + h + nadph in the cytoplasm. alcohol dehydrogenase (ethanol, NADP) (EC 1.1.1.1, 1.1.1.184, 1.1.1.2), no gene assigned.
- acald + coa + nad -> accoa + h + nadh in the cytoplasm. acetaldehyde dehydrogenase (acetylating), no gene assigned.
- accoa + h + malACP -> actACP + co2 + coa in the cytoplasm. beta-ketoacyl-ACP synthase (2) (EC 2.3.1.180), no gene assigned.
- actACP + 20 h + 6 malACP + 14 nadph -> 6 ACP + 6 co2 + 7 h2o + 14 nadp + palmACP in the cytoplasm. Fatty acid biosynthesis (n-C16:0), no gene assigned.
- 3mbtcoa + ACP + 5 h + 5 malcoa + 10 nadph <-> 13mmaACP + 5 co2 + 6 coa + 4 h2o + 10 nadp in the cytoplasm. 13-Methylmyritic acid ACP production, no gene assigned.
- 13mmaACP + 15mpalmACP + u2hga_HP -> 2 ACP + u2ga_PG2 in the cytoplasm. U2ga2 production, no gene assigned.
- 3mbtcoa + ACP + 6 h + 6 malcoa + 12 nadph <-> 15mpalmACP + 6 co2 + 7 coa + 5 h2o + 12 nadp in the cytoplasm. 15-methylpalmitic acid ACP procduction, no gene assigned.
- 15mpalmACP + u2hga_HP -> ACP + u2ga_PG1 in the cytoplasm. U2ga1 production, no gene assigned.
- ACP + accoa <-> acACP + coa in the cytoplasm. Acetyl-CoA ACP transacylase (EC 2.3.1.-, 2.3.1.179, 2.3.1.180), no gene assigned.
- acACP + h + malACP -> ACP + actACP + co2 in the cytoplasm. beta-ketoacyl-ACP synthase (EC 2.3.1.-, 2.3.1.179, 2.3.1.180), no gene assigned.
- 3hpalmACP + uacgam <-> ACP + u3aga_HP in the cytoplasm. UDP-N-acetylglucosamine acyltransferase, no gene assigned.
- ACP + malcoa <-> coa + malACP in the cytoplasm. Malonyl-CoA-ACP transacylase (EC 2.3.1.-, 2.3.1.0, 2.3.1.39), no gene assigned.
- 2 h + malACP + nadph + palmACP -> 3hoctaACP + ACP + co2 + nadp in the cytoplasm. 3-hydroxy-octadecanoyl-ACP synthesis, no gene assigned.
- 3hoctaACP + ugam -> ACP + u2hga_HP in the cytoplasm. u2gaat, no gene assigned.
- 3hmrsACP + uacgam <-> ACP + u3aga in the cytoplasm. UDP-N-acetylglucosamine acyltransferase (EC 2.3.1.129), no gene assigned.
- actACP + 22 h + 7 malACP + 15 nadph -> 7 ACP + 7 co2 + 8 h2o + 15 nadp + octeACP in the cytoplasm. Fatty acid biosynthesis (n-C18:1), no gene assigned.
- amet + octeACP -> ahcys + c190cACP + h in the cytoplasm. C190cSN, no gene assigned.
- ahcys + h2o -> ade + rhcys in the cytoplasm. S-adenosylhomocysteine nucleosidase (EC 3.2.2.9), no gene assigned.
- ade + prpp -> amp + ppi in the cytoplasm. adenine phosphoribosyltransferase (EC 2.4.2.7, 2.4.2.8), no gene assigned.
- dad-2 + pi <-> 2dr1p + ade in the cytoplasm. purine-nucleoside phosphorylase (Deoxyadenosine) (EC 2.4.2.1), no gene assigned.
- din + pi <-> 2dr1p + hxan in the cytoplasm. purine-nucleoside phosphorylase (Deoxyinosine) (EC 2.4.2.1, 2.4.2.4), no gene assigned.
- 2dr1p <-> 2dr5p in the cytoplasm. phosphopentomutase 2 (deoxyribose) (EC 5.4.2.7), no gene assigned.
- 2dr5p -> acald + g3p in the cytoplasm. deoxyribose-phosphate aldolase (EC 4.1.2.4), no gene assigned.
- r5p + xu5p-D <-> g3p + s7p in the cytoplasm. transketolase (EC 2.2.1.1), no gene assigned.
- dhap <-> g3p in the cytoplasm. triose-phosphate isomerase (EC 5.3.1.1), no gene assigned.
- g3p + nad + pi <-> 13dpg + h + nadh in the cytoplasm. glyceraldehyde-3-phosphate dehydrogenase (EC 1.2.1.12, 1.2.1.59), no gene assigned.
- 3pg + atp <-> 13dpg + adp in the cytoplasm. phosphoglycerate kinase (EC 2.7.2.3), no gene assigned.
- e4p + xu5p-D <-> f6p + g3p in the cytoplasm. transketolase (EC 2.2.1.1), no gene assigned.
- g6p <-> f6p in the cytoplasm. glucose-6-phosphate isomerase (EC 5.3.1.9), no gene assigned.
- g3p + s7p <-> e4p + f6p in the cytoplasm. transaldolase (EC 2.2.1.2), no gene assigned.
- e4p + h2o + pep -> 2dda7p + pi in the cytoplasm. 3-deoxy-D-arabino-heptulosonate 7-phosphate synthetase (EC 2.5.1.54), no gene assigned.
- 2dda7p -> 3dhq + pi in the cytoplasm. 3-dehydroquinate synthase (EC 4.2.3.4), no gene assigned.
- 3dhq <-> 3dhsk + h2o in the cytoplasm. 3-dehydroquinate dehydratase, no gene assigned.
- 3dhsk + h + nadph <-> nadp + skm in the cytoplasm. shikimate dehydrogenase (EC 1.1.1.25, 1.1.1.282), no gene assigned.
- atp + skm -> adp + h + skm5p in the cytoplasm. shikimate kinase (EC 2.7.1.71), no gene assigned.
- pep + skm5p <-> 3psme + pi in the cytoplasm. 3-phosphoshikimate 1-carboxyvinyltransferase (EC 2.5.1.19), no gene assigned.
- 3psme -> chor + pi in the cytoplasm. chorismate synthase (EC 4.2.3.5), no gene assigned.
- chor + nh4 -> anth + h2o + h + pyr in the cytoplasm. anthranilate synthase 2 (EC 4.1.3.27), no gene assigned.
- anth + prpp -> ppi + pran in the cytoplasm. anthranilate phosphoribosyltransferase (EC 2.4.2.18), no gene assigned.
- pran -> 2cpr5p in the cytoplasm. phosphoribosylanthranilate isomerase (irreversible) (EC 5.3.1.24), no gene assigned.
- 2cpr5p + h -> 3ig3p + co2 + h2o in the cytoplasm. indole-3-glycerol-phosphate synthase (EC 4.1.1.48), no gene assigned.
- 3ig3p -> g3p + indole in the cytoplasm. tryptophan synthase (indoleglycerol phosphate) (EC 4.1.2.8, 4.2.1.20), no gene assigned.
- fdp <-> dhap + g3p in the cytoplasm. fructose-bisphosphate aldolase (EC 4.1.2.13), no gene assigned.
- glyc3p + nad <-> dhap + h + nadh in the cytoplasm. glycerol-3-phosphate dehydrogenase (NAD) (EC 1.1.1.8, 1.1.1.94), no gene assigned.
- dhap + iasp -> 2 h2o + pi + quln in the cytoplasm. quinolinate synthase (EC 2.5.1.72), no gene assigned.
- 2 h + prpp + quln -> co2 + nicrnt + ppi in the cytoplasm. nicotinate-nucleotide diphosphorylase (carboxylating) (EC 2.4.2.19), no gene assigned.
- atp + h + nicrnt -> dnad + ppi in the cytoplasm. nicotinate-nucleotide adenylyltransferase, no gene assigned.
- atp + dnad + nh4 -> amp + h + nad + ppi in the cytoplasm. NAD synthase (nh3) (EC 6.3.1.5, 6.3.5.1), no gene assigned.
- atp + dnad + gln-L + h2o <-> amp + glu-L + nad + ppi in the cytoplasm. Deamido-NAD+:L-glutamine amido-ligase (AMP-forming), no gene assigned.
- akg + leu-L <-> 4mop + glu-L in the cytoplasm. leucine transaminase (EC 2.6.1.42, 2.6.1.6, 2.6.1.67), no gene assigned.
- 4mop + coa + nad <-> 3mbtcoa + co2 + nadh in the cytoplasm. 3-methybutyryl-Coa Production, no gene assigned.
- 3php + glu-L -> akg + pser-L in the cytoplasm. phosphoserine transaminase (EC 2.6.1.52), no gene assigned.
- akg + fad + h2o -> co2 + fadh2 + succ in the cytoplasm. a-ketoglutarate oxidase, no gene assigned.
- ac + succoa <-> accoa + succ in the cytoplasm. Acetate and succoa to accoa and succ, no gene assigned.
- accoa + ser-L <-> acser + coa in the cytoplasm. serine O-acetyltransferase (EC 2.3.1.30), no gene assigned.
- acser + h2s -> ac + cys-L + h in the cytoplasm. cysteine synthase (EC 2.5.1.47, 2.5.1.65), no gene assigned.
- 4ppan + ctp + cys-L -> 4ppcys + cmp + h + ppi in the cytoplasm. phosphopantothenate-cysteine ligase (EC 6.3.2.5), no gene assigned.
- 4ppcys + h -> co2 + pan4p in the cytoplasm. phosphopantothenoylcysteine decarboxylase (EC 4.1.1.36), no gene assigned.
- atp + h + pan4p -> dpcoa + ppi in the cytoplasm. pantetheine-phosphate adenylyltransferase (EC 2.7.7.3), no gene assigned.
- atp + dpcoa -> adp + coa + h in the cytoplasm. dephospho-CoA kinase (EC 2.7.1.24), no gene assigned.
- cys-L + dtbt <-> ala-L + btn + 2 h in the cytoplasm. biotin synthase (ala-L producing), no gene assigned.
- ala-L + atp + uamr -> adp + h + pi + uama in the cytoplasm. UDP-N-acetylmuramoyl-L-alanine synthetase (EC 6.3.2.8), no gene assigned.
- atp + glu-D + uama -> adp + h + pi + uamag in the cytoplasm. UDP-N-acetylmuramoyl-L-alanyl-D-glutamate synthetase (EC 6.3.2.9), no gene assigned.
- 26dap-M + atp + uamag -> adp + h + pi + ugmd in the cytoplasm. UDP-N-acetylmuramoyl-L-alanyl-D-glutamyl-meso-2,6-diaminopimelate synthetase (EC 6.3.2.13), no gene assigned.
- alaala + atp + ugmd -> adp + h + pi + ugmda in the cytoplasm. UDP-N-acetylmuramoyl-L-alanyl-D-glutamyl-meso-2,6-diaminopimeloyl-D-alanyl-D-alanine synthetase (EC 6.3.2.10), no gene assigned.
- udcpp + ugmda -> uagmda + ump in the cytoplasm. phospho-N-acetylmuramoyl-pentapeptide-transferase (meso-2,6-diaminopimelate) (EC 2.7.8.13), no gene assigned.
- uacgam + uagmda -> h + uaagmda + udp in the cytoplasm. UDP-N-acetylglucosamine-N-acetylmuramyl-(pentapeptide)pyrophosphoryl-undecaprenol N-acetylglucosamine transferase (EC 2.4.1.227), no gene assigned.
- uaagmda -> h + peptido_EC + udcpdp in the cytoplasm. Peptidoglycan subunit synthesis, no gene assigned.
- h2o + udcpdp -> h + pi + udcpp in the cytoplasm. undecaprenyl-diphosphatase, no gene assigned.
- atp + ump <-> adp + udp in the cytoplasm. UMP kinase (EC 2.7.4.14, 2.7.4.22, 2.7.4.4), no gene assigned.
- h2o + ump -> pi + uri in the cytoplasm. 5'-nucleotidase (UMP) (EC 3.1.3.5), no gene assigned.
- gtp + uri -> gdp + h + ump in the cytoplasm. uridine kinase (GTP:Uridine) (EC 2.7.1.48), no gene assigned.
- pi + uri <-> r1p + ura in the cytoplasm. Uridine:orthophosphate ribosyltransferase, no gene assigned.
- gsn + pi <-> gua + r1p in the cytoplasm. purine-nucleoside phosphorylase (Guanosine) (EC 2.4.2.1, 2.4.2.15), no gene assigned.
- gua + prpp -> gmp + ppi in the cytoplasm. guanine phosphoribosyltransferase (EC 2.4.2.22, 2.4.2.7, 2.4.2.8), no gene assigned.
- atp + gmp <-> adp + gdp in the cytoplasm. guanylate kinase (GMP:ATP) (EC 2.7.4.8), no gene assigned.
- gmp + 2 h + nadph -> imp + nadp + nh4 in the cytoplasm. GMP reductase (EC 1.7.1.7), no gene assigned.
- asp-L + gtp + imp -> dcamp + gdp + 2 h + pi in the cytoplasm. adenylosuccinate synthase (EC 6.3.4.4), no gene assigned.
- dcamp <-> amp + fum in the cytoplasm. adenylsuccinate lyase (EC 4.3.2.2), no gene assigned.
- fum + mql6 <-> mqn6 + succ in the cytoplasm. fumarate reductase (EC 1.3.99.1), no gene assigned.
- h + mqn6 + nadph -> mql6 + nadp in the cytoplasm. NADPH Quinone Reductase, no gene assigned.
- dhor-S + mqn6 <-> mql6 + orot in the cytoplasm. dihydroorotic acid dehydrogenase (menaquinone 6) (EC 1.3.3.1), no gene assigned.
- orot5p + ppi <-> orot + prpp in the cytoplasm. orotate phosphoribosyltransferase (EC 2.4.2.10), no gene assigned.
- hxan + prpp -> imp + ppi in the cytoplasm. hypoxanthine phosphoribosyltransferase (Hypoxanthine) (EC 2.4.2.8), no gene assigned.
- h2o + imp + nad -> h + nadh + xmp in the cytoplasm. IMP dehydrogenase (EC 1.1.1.205), no gene assigned.
- atp + gln-L + h2o + xmp -> amp + glu-L + gmp + 2 h + ppi in the cytoplasm. GMP synthase (EC 6.3.5.2), no gene assigned.
- atp + glu-L + trnaglu -> amp + glutrna + ppi in the cytoplasm. Glutamyl-tRNA synthetase (EC 6.1.1, 6.1.1.17, 6.1.1.24), no gene assigned.
- glutrna + h + nadph -> glu1sa + nadp + trnaglu in the cytoplasm. glutamyl-tRNA reductase (EC 1.2.1.70), no gene assigned.
- glu1sa -> 5aop in the cytoplasm. glutamate-1-semialdehyde aminotransferase, no gene assigned.
- 2 5aop -> 2 h2o + h + ppbng in the cytoplasm. porphobilinogen synthase (EC 4.2.1.24), no gene assigned.
- glu-D <-> glu-L in the cytoplasm. glutamate racemase (EC 5.1.1.3), no gene assigned.
- akg + phe-L <-> glu-L + phpyr in the cytoplasm. phenylalanine transaminase (EC 2.6.1.1, 2.6.1.5, 2.6.1.57), no gene assigned.
- akg + asp-L <-> glu-L + oaa in the cytoplasm. aspartate transaminase (EC 2.6.1.1), no gene assigned.
- akg + tyr-L <-> 34hpp + glu-L in the cytoplasm. tyrosine transaminase (EC 2.6.1.1, 2.6.1.5, 2.6.1.57), no gene assigned.
- atp + glu-L + nh4 -> adp + gln-L + h + pi in the cytoplasm. glutamine synthetase (EC 6.3.1.2), no gene assigned.
- chor + gln-L -> anth + glu-L + h + pyr in the cytoplasm. anthranilate synthase (EC 4.1.3.27), no gene assigned.
- akg + ile-L <-> 3mop + glu-L in the cytoplasm. isoleucine transaminase (EC 2.6.1.42), no gene assigned.
- akg + val-L <-> 3mob + glu-L in the cytoplasm. valine transaminase (EC 2.6.1.42, 2.6.1.6), no gene assigned.
- 3mob + h2o + mlthf -> 2dhp + thf in the cytoplasm. 3-methyl-2-oxobutanoate hydroxymethyltransferase (EC 2.1.2.11), no gene assigned.
- 2dhp + h + nadph -> nadp + pant-R in the cytoplasm. 2-dehydropantoate 2-reductase (EC 1.1.1.169), no gene assigned.
- ala-B + atp + pant-R -> amp + h + pnto-R + ppi in the cytoplasm. pantothenate synthase (EC 6.3.2.1), no gene assigned.
- atp + pnto-R -> 4ppan + adp + h in the cytoplasm. pantothenate kinase (EC 2.7.1.33), no gene assigned.
- atp + glu-L + thf <-> adp + h + pi + thfglu in the cytoplasm. Tetrahydrofolate:L-glutamate gamma-ligase (ADP-forming) (EC 6.3.2.17), no gene assigned.
- gly + nad + thf <-> co2 + h + mlthf + nadh + nh3 in the cytoplasm. glycine synthase, no gene assigned.
- 2 h + mlthf + nadh -> 5mthf + nad in the cytoplasm. 5,10-methylenetetrahydrofolate reductase (NADH) (EC 1.5.1.20), no gene assigned.
- dump + fmnh2 + mlthf -> dtmp + fmn + thf in the cytoplasm. thymidylate synthase  (Flavin-dependent) (EC 2.1.1.45), no gene assigned.
- atp + dtmp <-> adp + dtdp in the cytoplasm. dTMP kinase (EC 2.7.4.12, 2.7.4.13, 2.7.4.9), no gene assigned.
- atp + dtdp <-> adp + dttp in the cytoplasm. nucleoside-diphosphate kinase (ATP:dTDP) (EC 2.7.4.6), no gene assigned.
- dttp + g1p + h -> dtdpglu + ppi in the cytoplasm. glucose-1-phosphate thymidylyltransferase (EC 2.7.7.24), no gene assigned.
- dtdpglu -> dtdp4d6dg + h2o in the cytoplasm. dTDPglucose 4,6-dehydratase (EC 4.2.1.46), no gene assigned.
- dtdp4d6dg -> dtdp4d6dm in the cytoplasm. dTDP-4-dehydrorhamnose 3,5-epimerase (EC 5.1.3.13), no gene assigned.
- dtdp4d6dm + h + nadph -> dtdprmn + nadp in the cytoplasm. dTDP-4-dehydrorhamnose reductase (EC 1.1.1.133), no gene assigned.
- dtmp + h2o -> pi + thymd in the cytoplasm. 5'-nucleotidase (dTMP) (EC 3.1.3.35, 3.1.3.5, 3.1.3.89), no gene assigned.
- atp + thymd -> adp + dtmp + h in the cytoplasm. thymidine kinase (ATP:thymidine) (EC 2.7.1.145, 2.7.1.21), no gene assigned.
- fmn + h2o -> pi + ribflv in the cytoplasm. acid phosphatase (FMN), no gene assigned.
- atp + ribflv -> adp + fmn + h in the cytoplasm. riboflavin kinase (EC 2.7.1.26), no gene assigned.
- coa + fmn + h + pyr -> accoa + co2 + fmnh2 in the cytoplasm. pyruvate dehydrogenase - FMN dependent, no gene assigned.
- accoa + atp + hco3 <-> adp + h + malcoa + pi in the cytoplasm. acetyl-CoA carboxylase, reversible reaction, no gene assigned.
- accoa + gam1p -> acgam1p + coa + h in the cytoplasm. glucosamine-1-phosphate N-acetyltransferase (EC 2.3.1.157, 2.3.1.4), no gene assigned.
- acgam1p + h + utp -> ppi + uacgam in the cytoplasm. UDP-N-acetylglucosamine diphosphorylase (EC 2.7.7.23), no gene assigned.
- uacgam <-> u3aga_PG1 in the cytoplasm. U3aga2 production, no gene assigned.
- h2o + u3aga_PG1 -> ac + u3hga_PG2 in the cytoplasm. U3hga2 variant production, no gene assigned.
- 15mpalmACP + u3hga_PG2 -> ACP + h + u23ga_PG2 in the cytoplasm. U23Ga2 production, no gene assigned.
- h2o + u23ga_PG2 -> 2 h + lipidX_PG2 + ump in the cytoplasm. LipidX2, no gene assigned.
- lipidX_PG2 + u2ga_PG2 -> 2 h + lipidA_PG3 + udp in the cytoplasm. LipidA3, no gene assigned.
- cmpkdo + lipidA_PG3 -> cmp + h + kdolipid4_PG3 in the cytoplasm. moat_PG3, no gene assigned.
- adphep7p-LD + adphep-DD + adphep-LD + kdolipid4_PG3 + 2 udpg + udpgal -> 3 adp + core lps PG3 + 3 udp in the cytoplasm. Formation of lipidA and sugar core for PG3, no gene assigned.
- adphep-DD + core lps PG3 + 3 gdpfuc + 2 uacgam + udpg + 2 udpgal -> adp + 3 gdp + lps_PG3 + 5 udp in the cytoplasm. Formation for LPS from Core oligosaccharide-Lipid A and O-chain, no gene assigned.